rcvrn2 (ZFIN:ZDB-GENE-030131-7590)
GO-CAM causal activity model. Organism: Danio rerio.

Annotated activities:
- rcvrn2 has calcium ion binding [sequence similarity: PMID 15336959]
- rcvrn2 acts causally upstream of or within photoresponse recovery [genetic interaction: PMID 26246494]